A KEGG ortholog group

Pathways
* Virion - Orthopoxvirus (map03268)

Functional classification
* KEGG Orthology (KO) > Brite Hierarchies > Viral protein families > Viral proteins
* KEGG Orthology (KO) > Brite Hierarchies > Viral protein families > Viral fusion proteins
* Viral proteins > dsDNA viruses > Poxviridae
* Viral fusion proteins > Unclassified viral fusion proteins > Poxviridae

The ortholog described above: Orthopoxvirus protein J5
KEGG ortholog K24606
Symbol: J5L, L5L

References
* Shchelkunov SN et al. Nucleotide sequence analysis of variola virus HindIII M, L, I genome fragments. Virus Res 27:25-35 (1993) PMID:8383392
